LGR6 (leucine-rich repeat containing G protein-coupled receptor 6)
Signalling relations curated in SPIKE. Organism: Homo sapiens.

Member of: Rhodopsin-delta (family)
Upstream: ATM regulates (effect not stated) LGR6 by phosphorylation [Matsuoka 2007, PMID 17525332]